EC 6.6.1.2: cobaltochelatase

Other names: hydrogenobyrinic acid a,c-diamide cobaltochelatase
Class: Ligases (EC 6.-.-.-) > Forming nitrogen-metal bonds (EC 6.6.-.-) > Forming coordination complexes (EC 6.6.1.-)
Reaction catalysed:
- hydrogenobyrinate a,c-diamide + Co(2+) + ATP + H2O = cob(II)yrinate a,c diamide + ADP + phosphate + 5 H(+)
Rhea reactions: hydrogenobyrinate a,c-diamide + Co(2+) + ATP + H2O = cob(II)yrinate a,c diamide + ADP + phosphate + 5 H(+) (RHEA:15341)
Comments:
- This enzyme, which forms part of the aerobic (late cobalt insertion) cobalamin biosynthesis pathway, is a type I chelatase, being heterotrimeric and ATP-dependent.
- It comprises two components, one of which corresponds to CobN and the other is composed of two polypeptides, specified by cobS and cobT in Pseudomonas denitrificans, and named CobST.
- Hydrogenobyrinate is a very poor substrate.
- ATP can be replaced by dATP or CTP but the reaction proceeds more slowly.
- CobN exhibits a high affinity for hydrogenobyrinate a,c-diamide.
- The oligomeric protein CobST possesses at least one sulfhydryl group that is essential for ATP-binding.
- See EC 4.99.1.3 for the cobaltochelatase that participates in the anaerobic cobalamin biosynthesis pathway.
Pathways recorded on its proteins:
- Cofactor biosynthesis; adenosylcobalamin biosynthesis; cob(II)yrinate a,c-diamide from precorrin-2 (aerobic route) (4)

Swiss-Prot proteins (4 in 2 organisms):
- Pseudomonas aeruginosa (strain ATCC 15692 / DSM 22644 / CIP 104116 / JCM 14847 / LMG 12228 / 1C / PRS 101 / PAO1): cobN (Q9HZQ3)
- Sinorhizobium sp: cobN (P29929), cobS (P29933), cobT (P29934)
